BAP1-HAFC1-YY1
Signalling relations curated in SPIKE. Organism: Homo sapiens.
Involved in regulation of transcription

- Complex with members: BAP1, YY1, HCFC1